PHPT1
Organism: Homo sapiens
Identifier: Q9NRX4
Protein name: 14 kDa phosphohistidine phosphatase

Regulation collected from pathway and interaction resources:
Binding partners, no direction known: ATXN1 [HPRD, IntAct, SPIKE; PMID 16713569, 32814053]; DNMT3L [HPRD, SPIKE; PMID 16189514, 16713569]; PPP1R16A [HPRD, SPIKE; PMID 16169070, 16713569]

Intercellular roles and location: intracellular
NetPath pathways: Epidermal growth factor receptor (EGFR)